Organism: Yersinia pestis bv. Antiqua (strain Angola)

Sub-pathway: D-glyceraldehyde 3-phosphate and beta-D-fructose 6-phosphate from D-ribose 5-phosphate and D-xylulose 5-phosphate (non-oxidative stage)
Step 2 of 3: Transaldolase, gene tal (YpAngola_A0803), UniProt A9R021, EC 2.2.1.2
  D-sedoheptulose 7-phosphate + D-glyceraldehyde 3-phosphate = D-erythrose 4-phosphate + beta-D-fructose 6-phosphate [RHEA:17053]
  Location: Cytoplasm
  Function: Transaldolase involved in the non-oxidative phase in the pentose phosphate pathway. Catalyzes the reversible conversion of sedoheptulose-7-phosphate and D-glyceraldehyde 3-phosphate into erythrose-4-phosphate and beta-D-fructose 6-phosphate. Transaldolase is important for the balance of metabolites in the pentose-phosphate pathway.
  Evidence for the pathway: by sequence model

Pathway: pentose phosphate pathway (carbohydrate degradation) in Yersinia pestis bv. Antiqua (strain Angola).
